Organism: Homo sapiens
Source: HTRIdb
Content: experimentally verified transcription factor binding to human genes, grouped by technique and paper

Chromatin Immunoprecipitation, PMID 19139263 (2):
- CDC25A (cell division cycle 25A)
- CDK6 (cyclin dependent kinase 6)

Transcription factor: NANOG (Nanog homeobox)
